Curated chemical-gene interactions, Comparative Toxicogenomics Database
Organism: Mus musculus

The compound results in increased expression of protein:
- Insr (PMID 32044341)

Interactions in context:
- the compound inhibits the reaction [Tetrachlorodibenzodioxin results in decreased expression of ADIPOQ protein] (PMID 32044341)
- the compound inhibits the reaction [Tetrachlorodibenzodioxin results in decreased expression of IRS1 protein] (PMID 32044341)
- the compound inhibits the reaction [Tetrachlorodibenzodioxin results in increased expression of PLA2G4A protein] (PMID 32044341)
- the compound inhibits the reaction [Tetrachlorodibenzodioxin results in decreased expression of PPARG protein] (PMID 32044341)
- the compound inhibits the reaction [Tetrachlorodibenzodioxin results in decreased expression of PPARGC1A protein] (PMID 32044341)
- the compound inhibits the reaction [Tetrachlorodibenzodioxin results in decreased expression of SLC2A4 protein] (PMID 32044341)

Effects on cell and tissue processes:
- the compound inhibits the reaction [Tetrachlorodibenzodioxin results in decreased lipid transport involved in lipid storage], in 3T3-L1 Cells, Adipocytes (PMID 32044341)
- the compound inhibits the reaction [Tetrachlorodibenzodioxin results in increased negative regulation of glucose import], in 3T3-L1 Cells, Adipocytes (PMID 32044341)
- the compound inhibits the reaction [Tetrachlorodibenzodioxin results in increased negative regulation of insulin receptor signaling pathway], in 3T3-L1 Cells, Adipocytes (PMID 32044341)
- the compound inhibits the reaction [Tetrachlorodibenzodioxin results in increased negative regulation of sequestering of triglyceride], in 3T3-L1 Cells, Adipocytes (PMID 32044341)
- the compound inhibits the reaction [Tetrachlorodibenzodioxin inhibits the reaction [[Dexamethasone co-treated with 1-Methyl-3-isobutylxanthine co-treated with INS protein] results in increased positive regulation of fat cell differentiation]], in 3T3-L1 Cells, Fibroblasts (PMID 32044341)
- the compound inhibits the reaction [Tetrachlorodibenzodioxin results in increased positive regulation of prostaglandin biosynthetic process], in 3T3-L1 Cells, Adipocytes (PMID 32044341)
- the compound inhibits the reaction [[Tetrachlorodibenzodioxin results in increased positive regulation of prostaglandin biosynthetic process] which results in increased abundance of Dinoprostone], in 3T3-L1 Cells, Adipocytes (PMID 32044341)

Compound: orientin (MeSH C065886)
